Pathway figure: OI genes involved in collagen biosynthesis and maintenance of bone homeostasis
Paper: Osteogenesis imperfecta—pathophysiology and therapeutic options. Julia Etich, et al. Mol Cell Pediatr. 2020 Dec;7:9. PMC7427672, Fig. 1
Text mining of the figure suggests these Homo sapiens genes: WNT1, TENT5A, SERPINH1, CRTAP, CREB3L1, BMP1, PLOD2, PLS3, SERPINF1, SPARC, P3H1, MBTPS2, IFITM5, SP7, FKBP10, PAH, SEC24D, MESD, PPIB, TMEM38B, COL1A1, COL1A2

Caption: OI genes involved in collagen biosynthesis and maintenance of bone homeostasis. Growth factors and cytokine signal through cell surface receptors to initiate an intracellular signal cascade (a). The transduction of the signal results in the nuclear translocation of transcription factors to regulate the expression of genes involved in osteoblast differentiation or function and collagen biosynthesis. Several regulated genes encode proteins that upon secretion influence osteoclast formation and activity (RANKL, osteoprotegerin, sclerostin; not shown). The α1- and α2-chains of collagen type I, the main collagen produced in osteoblasts, are translated into the rough endoplasmic reticulum (ER) (b). Molecular chaperones support the folding of collagen chains enabling hydroxylation of proline and lysine residues by hydroxylases as well as subsequent glycosylation that is indispensable for proper formation of triplehelical collagen (c). The procollagen is secreted by a coat protein complex II (COP II)-mediated vesicular transport through the Golgi network into the extracellular space. Molecular chaperones and modifying enzymes dissociate pH-dependently from procollagen in the Golgi intermediate compartment and circulate COP I-mediated back to the ER (d). Integral proteins in the ER and Golgi membranes, such as ion channels or ER stress sensors, maintain the intracellular homeostasis and in that way preserve the secretory pathway (e). The N- and C-propeptides of the secreted procollagen are cleaved off by extracellular peptidases (f) and the processed, mature collagen molecules form a collagen network that is crosslinked and mineralized. Several collagenous and non-collagenous proteins interact with type I collagen to form the bone extracellular matrix (ECM) (g). Genes, in which mutations have been linked to osteogenesis imperfecta or related diseases, are indicated. These genes are involved in signal transduction and gene expression (grey), translation (brown), post-translational modification (red), ER homeostasis (purple), proteolytic processing (blue) or ECM structure, and mineralization (green). *MESD is an ER-resident chaperone for LRP proteins, co-receptors of the WNT signaling pathway. #SPARC can act as a chaperone in the ER as well as support mineralization of the collagen matrix extracellularly
